Organism: Rhizorhabdus wittichii (strain DSM 6014 / CCUG 31198 / JCM 15750 / NBRC 105917 / EY 4224 / RW1) (Sphingomonas wittichii)

Member: Elongation factor P, gene efp (Swit_2980), UniProt A5VAL5
  Location: Cytoplasm
  Function: Involved in peptide bond synthesis. Stimulates efficient translation and peptide-bond synthesis on native or reconstituted 70S ribosomes in vitro. Probably functions indirectly by altering the affinity of the ribosome for aminoacyl-tRNA, thus increasing their reactivity as acceptors for peptidyl transferase.
  Evidence for the pathway: by sequence model

Pathway: polypeptide chain elongation (protein biosynthesis) in Rhizorhabdus wittichii (strain DSM 6014 / CCUG 31198 / JCM 15750 / NBRC 105917 / EY 4224 / RW1) (Sphingomonas wittichii).
